Caspofungin acetate (JAN/USAN)
KEGG drug D02501
Also called: Cancidas (TN)

[Properties]
* Formula: C52H88N10O15. (C2H4O2)2
* Exact mass: 1212.6853
* Mol weight: 1213.42

[Efficacy]
* Antifungal, Cell wall biosynthesis inhibitor

[Diseases]
* Candidemia
* Aspergillosis

[Targets]
* beta-1,3-glucan synthase

[Pathways of the targets]
* Starch and sucrose metabolism (ko00500)

[Classification]
* Anatomical Therapeutic Chemical (ATC) classification > J ANTIINFECTIVES FOR SYSTEMIC USE > J02 ANTIMYCOTICS FOR SYSTEMIC USE > J02A ANTIMYCOTICS FOR SYSTEMIC USE > J02AX Other antimycotics for systemic use > J02AX04 Caspofungin
* USP drug classification > Antifungals > Caspofungin
* Therapeutic category of drugs in Japan > 6  Agents against pathologic organisms and parasites > 61  Antibiotics > 617  Acting mainly on mold > 6179  Others
* Antimicrobials > Antifungals > Cell membrane function inhibitor > Echinocandin
* New drug approvals in the USA [br08319.html] > New molecular entities and new therapeutic biological products
* New drug approvals in Europe [br08329.html] > European public assessment reports (EPAR) authorised medicine
* New drug approvals in Japan [br08318.html] > Drugs with new active ingredients
* New drug approvals in the USA, Europe and Japan [br08328.html] > Approval dates by FDA, EMA and PMDA

[Comment]
* Echinocandins
* Therapeutic category: 6179
* ATC code: J02AX04
* Chemical structure group: DG00636
* Product (DG00636): D02501<JP/US>

[Cross-references]
* CAS: 179463-17-3
* PubChem: 17396675
* LigandBox: D02501
* NIKKAJI: J1.112.578F
